Prostacyclin synthase (gene PTGIS, UniProt Q29626, BMDBP00024)

Organism: Bos taurus
Type: enzyme
EC: 5.3.99.4, 4.2.1.152
General function: Secondary metabolites biosynthesis, transport and catabolism
Specific function: Catalyzes the isomerization of prostaglandin H2 to prostacyclin (= prostaglandin I2).

Reactions:
Prostaglandin H2 => Prostaglandin I2

Associated metabolites:
Iron; Prostaglandin I2; Prostaglandin H2; Heme